Receptor: HHLA2
Organism: Homo sapiens
Protein name: HERV-H LTR-associating protein 2

Ligands in cell-cell communication lists:
KIR3DL3 (Killer cell immunoglobulin-like receptor 3DL3): listed by Cellinker (via LIANA)
TMIGD2 (Transmembrane and immunoglobulin domain-containing protein 2): listed by Cellinker (via LIANA); most lists have ligand and receptor the other way round